A compound

Properties:
* Formula: C19H26O7
* Exact mass: 366.1679
* Mol weight: 366.40

Classification:
* Natural toxins > Fungal toxins > Mycotoxins > Trichothecenes

This compound is Diacetoxyscirpenol.
KEGG compound C09662

Cross-references:
* CAS: 2270-40-8
* PubChem: 11852
* KNApSAcK: C00003129
* NIKKAJI: J23.977A
